N-octanoyl-Met-Phe-H biosynthetic gene cluster from Clostridium sp. CAG:567 (MIBiG BGC0001686)

Organism: Clostridium sp. CAG:567 (NCBI taxon 1262820)
Biosynthetic class: NRPS, Type I
Locus: FR902169.1, positions 28258-44195
Annotation: completeness unknown, quality questionable.

Compounds
N-octanoyl-Met-Phe-H

Genes, in cluster order
BN712_00194 (CDE97352.1; 136 aa, - strand): putative uncharacterized protein
BN712_00195 (CDE97353.1; 499 aa, - strand): impB/MucB/SamB family protein
BN712_00196 (CDE97354.1; 86 aa, - strand): iron-sulfur cluster-binding protein rieske family
BN712_00197 (CDE97355.1; 378 aa, - strand): peptidase S1 and S6 chymotrypsin/Hap
BN712_00198 (CDE97356.1; 2464 aa, + strand): plipastatin synthase subunit C. predicted role: biosynthetic; domain order Condensation_Starter - AMP-binding - PCP - Condensation_LCL - AMP-binding - PCP - NAD_binding_4
BN712_00199 (CDE97357.1; 601 aa, + strand): integral membrane sensor signal transduction histidine kinase. predicted role: regulatory
BN712_00200 (CDE97358.1; 350 aa, + strand): response regulator receiver modulated metal dependent phosphohydrolase. predicted role: regulatory
BN712_00201 (CDE97359.1; 370 aa, + strand): putative uncharacterized protein. predicted role: biosynthetic, additional; domains Glycos_transf_1
BN712_00202 (CDE97360.1; 246 aa, + strand): putative uncharacterized protein. predicted role: biosynthetic, additional

References: PMID 28111075